Pathway: iron-sulfur cluster biosynthesis
Organism: Haemophilus ducreyi (strain 35000HP / ATCC 700724)

Class: Cofactor biosynthesis

Member: Cysteine desulfurase IscS, gene iscS (HD_1082), UniProt Q7VMA9, EC 2.8.1.7
  (sulfur carrier)-H + L-cysteine = (sulfur carrier)-SH + L-alanine [RHEA:43892]
  Cofactors: pyridoxal 5'-phosphate
  Location: Cytoplasm
  Function: Master enzyme that delivers sulfur to a number of partners involved in Fe-S cluster assembly, tRNA modification or cofactor biosynthesis. Catalyzes the removal of elemental sulfur atoms from cysteine to produce alanine. Functions as a sulfur delivery protein for Fe-S cluster synthesis onto IscU, an Fe-S scaffold assembly protein, as well as other S acceptor proteins.
  Evidence for the pathway: by sequence model
